lysine biosynthesis|pyruvate metabolism in Clostridium acetobutylicum ATCC 824
Subsystem of OptFlux repository model iCAC490, a genome-scale metabolic model of Clostridium acetobutylicum ATCC 824. It holds 1 reaction and 1 gene.

1. acetyl-CoA:2-oxoglutarate C-acetyltransferase (R00271), EC 2.3.3.14
   H2O + Acetyl-CoA + 2-Oxoglutarate <-> CoA + 0.98 H+ + (R)-2-Hydroxybutane-1,2,4-tricarboxylate|(R)-2-Hydroxybutane-1,2,4-tricarboxylate|Homocitrate|Homocitric acid|3-Hydroxy-3-carboxyadipic acid|(R)-2-Hydroxy-1,2,4-butanetricarboxylic acid  (cytoplasm)
   Genes: CAC0261